Reaction: NADP+ + (1R,2R)-trans-Cyclohexane-1,2-diol <-> H+ + NADPH + 2-Hydroxycyclohexan-1-one (SABIO-RK)
MetaNetX Reaction: MNXR131073

Canis familiaris: trans-1,2-dihydrobenzene-1,2-diol dehydrogenase (EC 1.3.1.20), DHDH (Q9TV68). Source: Purification and characterization of dimeric dihydrodiol dehydrogenase from dog liver (PMID 7852295).
  - NADP+ + (1R,2R)-trans-Cyclohexane-1,2-diol => NADPH + H+ + 2-Hydroxycyclohexan-1-one; tissue liver; rate law Michaelis-Menten; pH 7.5, 25 °C; Km((1R,2R)-trans-Cyclohexane-1,2-diol) 0.00081 M, concentration((1R,2R)-trans-Cyclohexane-1,2-diol) 0.00045 to 0.005 M, concentration(NADP+) 0.00025 M, Vmax 3.133e-05 mol s^-1 g^-1, Vmax/Km((1R,2R)-trans-Cyclohexane-1,2-diol) 0.035 l g^-1 s^-1
  - (1R,2R)-trans-Cyclohexane-1,2-diol + NADP+ => NADPH + H+ + 2-Hydroxycyclohexan-1-one; tissue liver; rate law Michaelis-Menten; pH 7.5, 25 °C; concentration((1R,2R)-trans-Cyclohexane-1,2-diol) 0.005 M, Km(NADP+) 2e-06 M, concentration(NADP+) 0 to 0.00025 M
  - NADP+ + (1R,2R)-trans-Cyclohexane-1,2-diol => H+ + NADPH + 2-Hydroxycyclohexan-1-one; tissue liver; rate law Ordered Bi Bi; pH 7.5, 25 °C; Ki(NADPH) 2.5e-06 ± 2e-07 M, concentration(NADP+) 3.33e-06 to 5e-05 M, Vmax 3.283e-05 ± 1.667e-06 mol s^-1 g^-1, Km(NADP+) 1.7e-06 ± 2e-07 M, concentration((1R,2R)-trans-Cyclohexane-1,2-diol) 0.00045 to 0.005 M, Km((1R,2R)-trans-Cyclohexane-1,2-diol) 0.00087 ± 5e-05 M
  - (1R,2R)-trans-Cyclohexane-1,2-diol + NADP+ => H+ + 2-Hydroxycyclohexan-1-one + NADPH; tissue liver; inhibited by 4-Hydroxybenzaldehyde; rate law Competitive inhibition; pH 7.5, 25 °C; Ki(4-Hydroxybenzaldehyde) 4e-07 M, concentration((1R,2R)-trans-Cyclohexane-1,2-diol) 0.005 M, concentration(NADP+) 0.00025 M, IC50(4-Hydroxybenzaldehyde) 3.4e-06 M
  - NADP+ + (1R,2R)-trans-Cyclohexane-1,2-diol => H+ + NADPH + 2-Hydroxycyclohexan-1-one; tissue liver; inhibited by 4'-Hydroxyacetophenone
  - NADP+ + (1R,2R)-trans-Cyclohexane-1,2-diol => NADPH + H+ + 2-Hydroxycyclohexan-1-one; tissue liver; inhibited by 4-Hydroxybenzophenone
  - NADP+ + (1R,2R)-trans-Cyclohexane-1,2-diol => 2-Hydroxycyclohexan-1-one + H+ + NADPH; tissue liver; inhibited by p-Hydroxyphenylglyoxal
  - NADP+ + (1R,2R)-trans-Cyclohexane-1,2-diol => 2-Hydroxycyclohexan-1-one + NADPH + H+; tissue liver; inhibited by 4-Hydroxybenzamide
  - NADP+ + (1R,2R)-trans-Cyclohexane-1,2-diol => NADPH + H+ + 2-Hydroxycyclohexan-1-one; tissue liver; inhibited by Cibacron blue 3GA; rate law Competitive inhibition; pH 7.5, 25 °C; Ki(Cibacron blue 3GA) 3e-07 M, IC50(Cibacron blue 3GA) 3.6e-05 M, concentration(NADP+) 0.00025 M, concentration((1R,2R)-trans-Cyclohexane-1,2-diol) 0.005 M
  - NADP+ + (1R,2R)-trans-Cyclohexane-1,2-diol => NADPH + H+ + 2-Hydroxycyclohexan-1-one; tissue liver; inhibited by Isoascorbate; rate law Competitive inhibition; pH 7.5, 25 °C; concentration((1R,2R)-trans-Cyclohexane-1,2-diol) 0.005 M, concentration(NADP+) 0.00025 M, Ki(Isoascorbate) 2.7e-05 M, IC50(Isoascorbate) 5.8e-05 M
  - (1R,2R)-trans-Cyclohexane-1,2-diol + NADP+ => NADPH + H+ + 2-Hydroxycyclohexan-1-one; tissue liver; inhibited by L-Ascorbate